Possible Homo sapiens genes, matched automatically to the figure's text: GCLM, NQO1, HMOX1
Possible Mus musculus genes, matched automatically to the figure's text: Gclm, Nqo1, Hmox1

Caption: Schematic illustration of the proposed mechanism by which p53 modulates APR-246-induced ROS production and cellular response. Schematic representation of the role of p53 in regulating cellular sensitivity to APR-246. In TP53-proficient cells (TP53+/+), APR-246 treatment induces robust ROS production, which activates the NRF2 antioxidant response pathway, including downstream target genes such as HMOX1, GCLM, and NQO1. Concurrently, p53 further enhances oxidative stress and induces pro-apoptotic targets such as PUMA and NOXA, thereby promoting apoptotic cell death. In contrast, loss of TP53 (TP53−/−) attenuates APR-246-induced ROS accumulation, resulting in weaker activation of the NRF2-mediated antioxidant response and reduced apoptotic signaling, ultimately leading to decreased cellular sensitivity to APR-246
Paper: Wild-Type p53 Protein Enhances APR-246-Induced Cytotoxicity in Acute Myeloid Leukemia and Normal Hematopoietic Stem/Progenitor Cells. John B. Cart, et al. Int J Mol Sci. 2026 Jun;27(11). PMC13257158, F5
Pathway figure: The proposed mechanism by which p53 modulates APR-246-induced ROS production and cellular response
